SynGO synapse annotation of Nptn
Organism: Rattus norvegicus
Type: Gene Ontology causal activity model
Rationale: first description as a synaptic protein with weak evidence based purely on enrichment with PSD fraction (detergent-resistant synaptic protein preparation; Pielot et al., 2012), semiquantitative WB 5/12/2016 Pim: - integral component in the annotation is derived from TM-domains in the annotated protein.. Experimental description: Results: "Fig. 3. Autoradiogram showing the distribution of gp65 and gp55 in subcellular fractions prepared from 28-day-old **rat** brain. A Western blot of forebrain and cerebellar subcellular fractions was developed with ..."

Annotated activities:
1. activity of Nptn [cell fractionation, immunodetection assay, qualitative western immunoblotting: PMID 3224275]
   occurs in: postsynaptic density membrane (part of forebrain) [PMID 3224275]

Gene products: Nptn